MNXR121991: reaction in the MetaNetX namespace

Reaction: dihydrogeranylgeranyl chlorophyll a + H(+) + NADPH = tetrahydrogeranylgeranyl chlorophyll a + NADP(+)
Mass and charge balanced.
Compounds:
- dihydrogeranylgeranyl chlorophyll a (MNXM11382; metacycM:CPD-7004), C55H67MgN4O5, charge -1, SMILES C=CC1=C2C=C3C(C)=C(CC)C4=[N+]3[Mg-2]35N2C(=C1C)C=C1[C@@H](C)[C@H](CCC(=O)OC/C=C(\C)CCC[C@H](C)CC/C=C(\C)CCC=C(C)C)C(=[N+]13)C1=C2C(=C(C)C(=C4)N25)C(=O)[C-]1C(=O)OC
- H(+) (MNXM1; mnx:PROTON), H, charge 1, SMILES [H+]
- NADPH (MNXM738702; chebi:57783), C21H26N7O17P3, charge -4, SMILES NC(=O)C1=CN([C@@H]2O[C@H](COP(=O)([O-])OP(=O)([O-])OC[C@H]3O[C@@H](N4C=NC5=C4N=CN=C5N)[C@H](OP(=O)([O-])[O-])[C@@H]3O)[C@@H](O)[C@H]2O)C=CC1
- tetrahydrogeranylgeranyl chlorophyll a (MNXM13008; metacycM:CPD-7006), C55H69MgN4O5, charge -1, SMILES C=CC1=C2C=C3C(C)=C(CC)C4=[N+]3[Mg-2]35N2C(=C1C)C=C1[C@@H](C)[C@H](CCC(=O)OC/C=C(\C)CCC[C@H](C)CCC[C@H](C)CCC=C(C)C)C(=[N+]13)C1=C2C(=C(C)C(=C4)N25)C(=O)[C-]1C(=O)OC
- NADP(+) (MNXM5; chebi:58349), C21H25N7O17P3, charge -3, SMILES NC(=O)C1=CC=C[N+]([C@@H]2O[C@H](COP(=O)([O-])OP(=O)([O-])OC[C@H]3O[C@@H](N4C=NC5=C4N=CN=C5N)[C@H](OP(=O)([O-])[O-])[C@@H]3O)[C@@H](O)[C@H]2O)=C1

The same reaction in each source database:
- MetaCyc RXN-7665: tetrahydrogeranylgeranyl chlorophyll a + NADP+ <= dihydrogeranylgeranyl chlorophyll a + NADPH + H+
